Regulatory module: Module M13: carotenoid biosynthetic process
Species: Streptomyces coelicolor A3(2)
Database: Abasy Atlas
Enriched processes: carotenoid biosynthetic process (GO:0016117, q = 1.1e-03)
Method: natural decomposition of the regulatory network into locally independent modules

Genes:
- SCO0185: geranylgeranyl pyrophosphate synthase
- SCO0186: phytoene dehydrogenase (phytoene desaturase) (secreted protein)
- SCO0187: phytoene synthase
- SCO0188: methylesterase
- SCO0189: dehydrogenase
- SCO0190: methyltransferase
- SCO0191: lycopene cyclase
- SCO0194: sigma factor
- SCO0195: lipoprotein
- SCO0196: hypothetical protein
